Text mining of the figure suggests these Homo sapiens genes: KLK15, DSG4, RAB8A, MAP2K1, ME1, PCDHB16, CSH2, MYOZ1, CLSTN2

Caption: Synthesis of the 5,9,13-triol and the 5,10,13-triol by deoxygenation of taxusin.
Paper: The Early Stages of Taxol Biosynthesis: An Interim Report on the Synthesis and Identification of Early Pathway Metabolites. Jennifer Guerra-Bubb, et al. Nat Prod Rep. ;29(6):683-696. PMC3373433, SF14
Pathway figure: Synthesis of the 5,9,13-triol and the 5,10,13-triol by deoxygenation of taxusin
